Lztfl1 (MGI:MGI:1934860)
GO-CAM causal activity model. Organism: Mus musculus.

Annotated activities:
- Lztfl1 acts causally upstream of or within flagellated sperm motility [mutant phenotype: PMID 34023333]
- Lztfl1 acts causally upstream of or within spermatogenesis (occurs in testis) [mutant phenotype: PMID 34023333]
- Lztfl1 has protein binding; input Ift27; occurs in cytoplasm [physical interaction: PMID 34023333]
- Lztfl1 has protein binding; input Bbs9 [physical interaction: PMID 22072986]
- Lztfl1 has protein-containing complex binding; input BBSome; occurs in testis [direct assay: PMID 22072986]
Other statements:
- Lztfl1 (located in cilium) [direct assay: PMID 34023333]
- Lztfl1 (located in cytoplasm (part of spermatid)) [direct assay: PMID 34023333]
- Lztfl1 (located in cytoplasm (part of spermatocyte)) [direct assay: PMID 34023333]
- Lztfl1 (located in cytoplasm) [direct assay: PMID 34023333]
- Lztfl1 (located in manchette (part of spermatid)) [direct assay: PMID 34023333]